Organism: Neisseria meningitidis serogroup A / serotype 4A (strain DSM 15465 / Z2491)

Sub-pathway: L-ornithine and N-acetyl-L-glutamate from L-glutamate and N(2)-acetyl-L-ornithine (cyclic)
Step 1 of 1: Arginine biosynthesis bifunctional protein ArgJ, gene argJ (NMA0435), UniProt P63573, EC 2.3.1.35, 2.3.1.1
  N(2)-acetyl-L-ornithine + L-glutamate = N-acetyl-L-glutamate + L-ornithine [RHEA:15349]
  L-glutamate + acetyl-CoA = N-acetyl-L-glutamate + CoA + H(+) [RHEA:24292]
  Location: Cytoplasm
  Evidence for the pathway: by sequence model

Sub-pathway: N(2)-acetyl-L-ornithine from L-glutamate
Step 1 of 4: Amino-acid acetyltransferase, gene argA (NMA0580), UniProt Q9JW21, EC 2.3.1.1
  L-glutamate + acetyl-CoA = N-acetyl-L-glutamate + CoA + H(+) [RHEA:24292]
  Location: Cytoplasm
Step 1 of 4: Arginine biosynthesis bifunctional protein ArgJ, gene argJ (NMA0435), UniProt P63573, EC 2.3.1.35, 2.3.1.1
  N(2)-acetyl-L-ornithine + L-glutamate = N-acetyl-L-glutamate + L-ornithine [RHEA:15349]
  L-glutamate + acetyl-CoA = N-acetyl-L-glutamate + CoA + H(+) [RHEA:24292]
  Location: Cytoplasm
  Evidence for the pathway: by sequence model
Step 2 of 4: Acetylglutamate kinase, gene argB (NMA1275), UniProt Q9JUK2, EC 2.7.2.8
  N-acetyl-L-glutamate + ATP = N-acetyl-L-glutamyl 5-phosphate + ADP [RHEA:14629]
  Location: Cytoplasm
  Function: Catalyzes the ATP-dependent phosphorylation of N-acetyl-L-glutamate.
  Evidence for the pathway: by sequence model
Step 3 of 4: N-acetyl-gamma-glutamyl-phosphate reductase, gene argC (NMA0676), UniProt Q9JVU6, EC 1.2.1.38
  N-acetyl-L-glutamate 5-semialdehyde + phosphate + NADP(+) = N-acetyl-L-glutamyl 5-phosphate + NADPH + H(+) [RHEA:21588]
  Location: Cytoplasm
  Function: Catalyzes the NADPH-dependent reduction of N-acetyl-5-glutamyl phosphate to yield N-acetyl-L-glutamate 5-semialdehyde.
  Evidence for the pathway: by sequence model
Step 4 of 4: Acetylornithine aminotransferase, gene argD (NMA1584), UniProt Q9JTX9, EC 2.6.1.11
  N(2)-acetyl-L-ornithine + 2-oxoglutarate = N-acetyl-L-glutamate 5-semialdehyde + L-glutamate [RHEA:18049]
  Cofactors: pyridoxal 5'-phosphate
  Location: Cytoplasm
  Evidence for the pathway: by sequence model

Sub-pathway: carbamoyl phosphate from bicarbonate
Step 1 of 1: Carbamoyl phosphate synthase small chain, gene carA (NMA0608), UniProt Q9JVZ6, EC 6.3.5.5
  hydrogencarbonate + L-glutamine + 2 ATP + H2O = carbamoyl phosphate + L-glutamate + 2 ADP + phosphate + 2 H(+) [RHEA:18633]
  L-glutamine + H2O = L-glutamate + NH4(+) [RHEA:15889]
  Evidence for the pathway: by sequence model
Step 1 of 1: Carbamoyl phosphate synthase large chain, gene carB (NMA0602), UniProt Q9JW02, EC 6.3.4.16, 6.3.5.5
  hydrogencarbonate + L-glutamine + 2 ATP + H2O = carbamoyl phosphate + L-glutamate + 2 ADP + phosphate + 2 H(+) [RHEA:18633]
  hydrogencarbonate + NH4(+) + 2 ATP = carbamoyl phosphate + 2 ADP + phosphate + 2 H(+) [RHEA:18029]
  Cofactors: Mg(2+), Mn(2+)
  Function: Large subunit of the glutamine-dependent carbamoyl phosphate synthetase (CPSase). CPSase catalyzes the formation of carbamoyl phosphate from the ammonia moiety of glutamine, carbonate, and phosphate donated by ATP, constituting the first step of 2 biosynthetic pathways, one leading to arginine and/or urea and the other to pyrimidine nucleotides. The large subunit (synthetase) binds the substrates ammonia (free or transferred from glutamine from the small subunit), hydrogencarbonate and ATP and carries out an ATP-coupled ligase reaction, activating hydrogencarbonate by forming carboxy phosphate which reacts with ammonia to form carbamoyl phosphate.
  Evidence for the pathway: by sequence model

Sub-pathway: L-arginine from L-ornithine and carbamoyl phosphate
Step 1 of 3: Ornithine carbamoyltransferase, gene argF (NMA1762), UniProt Q9JTI4, EC 2.1.3.3
  carbamoyl phosphate + L-ornithine = L-citrulline + phosphate + H(+) [RHEA:19513]
  Location: Cytoplasm
  Function: Reversibly catalyzes the transfer of the carbamoyl group from carbamoyl phosphate (CP) to the N(epsilon) atom of ornithine (ORN) to produce L-citrulline.
Step 2 of 3: Argininosuccinate synthase, gene argG (NMA0303), UniProt Q9JWM1, EC 6.3.4.5
  L-citrulline + L-aspartate + ATP = 2-(N(omega)-L-arginino)succinate + AMP + diphosphate + H(+) [RHEA:10932]
  Location: Cytoplasm
Step 3 of 3: Argininosuccinate lyase, gene argH (NMA0847), UniProt Q9JVG7, EC 4.3.2.1
  2-(N(omega)-L-arginino)succinate = fumarate + L-arginine [RHEA:24020]
  Location: Cytoplasm
  Evidence for the pathway: by sequence model

Pathway: L-arginine biosynthesis (amino-acid biosynthesis) in Neisseria meningitidis serogroup A / serotype 4A (strain DSM 15465 / Z2491).
